Pathway: glutathione biosynthesis
Organism: Brassica juncea (Indian mustard) (Sinapis juncea)

Class: Sulfur metabolism

Sub-pathway: glutathione from L-cysteine and L-glutamate
Step 1 of 2: Glutamate--cysteine ligase, chloroplastic, gene GSH1, UniProt O23736, EC 6.3.2.2
  L-cysteine + L-glutamate + ATP = gamma-L-glutamyl-L-cysteine + ADP + phosphate + H(+) [RHEA:13285]
  Location: Plastid, chloroplast
  Function: Participates in the detoxification process.
Step 2 of 2: Glutathione synthetase, chloroplastic, gene GSH2, UniProt O23732, EC 6.3.2.3
  gamma-L-glutamyl-L-cysteine + glycine + ATP = glutathione + ADP + phosphate + H(+) [RHEA:13557]
  Cofactors: Mg(2+)
  Location: Plastid, chloroplast
